Text mining of the figure suggests these Homo sapiens genes: GLA, GALC, SMS, GATC

Caption: Schematic view of the GSL metabolism pathways. The synthesis of GSLs and gangliosides progress stepwise and are catalyzed by membranous glycosyltransferases in the ER or Golgi apparatus (see text). The degradation reactions are also sequential and occur within the lysosomes by various hydrolases. The black arrows show the synthesis pathway in the ER and Golgi and the green arrows show the degradation pathway in the lysosome. The enzymes in o-, a-, b-, and c-ganglioside series are numbered: 1. GM2/GD2/GA2/GT2-synthase (β-1,4-N-acetyl-galactosaminyltransferase, GalNacT), 2. GA1/GM1a/GD1b/GT1c-synthase (UDP-Gal:βGalNAc β-1,3-galactosyltransferase), 3. sialyltransferase IV, 4. sialyltransferase V, 5. sialyltransferase VII, 6. sialidase. Abbreviations: 3-KSR (3-ketosphinganine reductase), Sk (sphingosine kinase), Sa1P (sphinganine 1-phosphate), S1P (sphingosine 1-phosphate), S1-P Pase (sphingosine 1-phosphate phosphatase), (Sa) N-ACT (sphinganine N-acyltransferase), DHCerS (dihydroceramide desaturase), CerS (ceramide synthase, also called longevity assurance genes), SMS (sphingomyelin synthase), GT3 synthase (α-N-acetyl-neuraminide α-2,8- sialyltransferase). The chemical structures are adapted from (, , , –) and http://www.cybercolloids.net/library/sugars/hexoses.php. Nomenclature of the enzymes and protein are from IUBMB (http://www.chem.qmul.ac.uk/iubmb/enzyme) (, , ).
Paper: Multi-system disorders of glycosphingolipid and ganglioside metabolism. You-Hai Xu, et al. J Lipid Res. 2010 Jul;51(7):1643-1675. PMC2882741, F1
Pathway figure: Schematic view of the GSL metabolism pathways
